UTP and CTP dephosphorylation I

Organisms with evidence: Bacillus subtilis subsp. subtilis str. 168, Homo sapiens, Escherichia coli str. K-12 substr. MG1655, Aquifex aeolicus VF5, Saccharomyces cerevisiae S288C, Streptomyces chartreusis
Source: MetaCyc

Reactions in order:
1. ATP + UTP + L-glutamine + H2O => 2 H+ + ADP + phosphate + CTP + L-glutamate (EC 6.3.4.2; CTPSYN-RXN)
   enzyme: CTP synthetase [Bacillus subtilis], encoded by pyrG (BSU37150)
   enzyme: CTP synthase [Homo sapiens], encoded by CTPS2 (Q9NRF8), CTPS1 (P17812)
   enzyme: CTP synthetase [Escherichia coli], encoded by pyrG (b2780); cofactors: Mg2+; activated by GTP (allosteric); inhibited by thiourea dioxide (irreversible), NADH, CTP (competitive), 2-thiouridine 5'-triphosphate (competitive), NADPH, gemcitabine 5'-triphosphate (competitive), GTP (allosteric), L-glutamate-5-semialdehyde (mixed); located in cytosol
2. H2O + CTP => H+ + phosphate + CDP (EC 3.6.1.15; RXN-12195)
   enzyme: CTP triphosphatase [Homo sapiens], encoded by NTPCR (Q9BSD7)
   enzyme: CTP phosphatase [Aquifex aeolicus], encoded by THEP1 (aq_1292)
   enzyme: CTP triphosphatase, gene not recorded (protein nucleoside-triphosphatase); cofactors: Mn2+, Mg2+; inhibited by ADP (competitive), diphosphate (noncompetitive), sodium fluoride, vanadate
3. CDP + H2O => phosphate + CMP + H+ (EC 3.6.1.6; RXN-12198)
   enzyme: CDP phosphatase, gene not recorded (protein nucleoside diphosphate phosphatase)
4. CMP + H2O => cytidine + phosphate (EC 3.1.3.91, 3.1.3.5; RXN-14026)
   enzyme: CMP phosphatase [Escherichia coli], encoded by phoA (b0383); located in periplasm (sensu Gram-negative Bacteria)
   enzyme: Phosphate metabolism protein 8 [Saccharomyces cerevisiae], encoded by PHM8 (YER037W)
5. H2O + UTP => H+ + phosphate + UDP (EC 3.6.1.15; RXN-12196)
   enzyme: UTP triphosphatase [Homo sapiens], encoded by NTPCR (Q9BSD7)
   enzyme: UTP phosphatase [Aquifex aeolicus], encoded by THEP1 (aq_1292)
6. UDP + H2O => phosphate + UMP + H+ (EC 3.6.1.6; RXN-12197)
   enzyme: UDP phosphatase, gene not recorded (protein nucleoside diphosphate phosphatase); cofactors: Ca2+, Mg2+
   enzyme: UDP phosphatase, gene not recorded (protein nucleoside diphosphate phosphatase); cofactors: Ca2+, Mg2+, Mn2+; inhibited by potassium chloride
7. UMP + H2O => uridine + phosphate (EC 3.1.3.5; RXN-14025)
   enzyme: UMP phosphatase [Escherichia coli], encoded by phoA (b0383); located in periplasm (sensu Gram-negative Bacteria)
   enzyme: UMP phosphatase [Streptomyces chartreusis], encoded by tunG (E5KJA0)
   enzyme: UMP phosphatase [Saccharomyces cerevisiae], encoded by PHM8 (YER037W)

Genes (8): pyrG, CTPS2, CTPS1, NTPCR, THEP1, phoA, PHM8, tunG

Identifier: PWY-7185
Synonyms: pyrimidine nucleotides dephosphorylation
Pathway class: UTP and CTP Dephosphorylation
Linked pathways: UTP -> superpathway of pyrimidine ribonucleotides de novo biosynthesis
Expected taxonomic range: Archaea; Eukaryota; Bacteria
